MetaCyc pathway: 1D-myo-inositol hexakisphosphate biosynthesis III (Spirodela polyrrhiza)

8 reactions in ModelSEED biochemistry, ordered through shared intermediates.

1. rxn05038 | ATP:1D-myo-inositol 3-phosphotransferase | ATP + L-Inositol <=> ADP + H+ + Inositol 3-phosphate | EC 2.7.1.64; dG'0 -1.3 +/- 0.4 kcal/mol (eQuilibrator)
2. rxn24259 | RXN-7202.c | ATP + Inositol 3-phosphate <=> ADP + H+ + Inositol 3,4-bisphosphate | dG'0 -2.6 +/- 0.4 kcal/mol (eQuilibrator)
3. rxn24260 | RXN-7203.c | ATP + Inositol 3,4-bisphosphate <=> ADP + H+ + 1D-myo-inositol (3,4,6)-trisphosphate | dG'0 -4.2 +/- 0.4 kcal/mol (eQuilibrator)
4. rxn24261 | RXN-7204.c | ATP + 1D-myo-inositol (3,4,6)-trisphosphate <=> ADP + H+ + Inositol 3,4,5,6-tetrakisphosphate | dG'0 -5.7 +/- 0.4 kcal/mol (eQuilibrator)
5. rxn02490 | ATP:1D-myo-inositol-3,4,5,6-tetrakisphosphate 1-phosphotransferase | ATP + Inositol 3,4,5,6-tetrakisphosphate <=> ADP + H+ + Inositol 1,3,4,5,6-pentakisphosphate | EC 2.7.1.134; dG'0 -7.3 +/- 0.4 kcal/mol (eQuilibrator)
6. rxn03519 | ATP:1D-myo-inositol 1,3,4,5,6-pentakisphosphate 2-phosphotransferase | ATP + Inositol 1,3,4,5,6-pentakisphosphate => ADP + H+ + Phytate | EC 2.7.1.158; dG'0 -8.8 +/- 0.4 kcal/mol (eQuilibrator)
7. rxn05072 | 1D-myo-inositol-3-phosphate lyase (isomerizing) | D-glucose-6-phosphate => Inositol 3-phosphate | EC 5.5.1.4
8. rxn15668 | 1D-myo-inositol-3-phosphate lyase (isomerizing) | alpha-D-Glucose 6-phosphate => Inositol 3-phosphate | EC 5.5.1.4

Classes: Phytate Biosynthesis; Cyclitol Biosynthesis; Sugar Alcohol Biosynthesis; Sugar Derivative Biosynthesis; Secondary Metabolite Biosynthesis